26 reactions in ModelSEED biochemistry, ordered through shared intermediates.

1. rxn09475 | acyl-CoA oxidase | O2 + strcoa => H2O2 + (2E)-Octadecenoyl-CoA | EC 1.3.3.6
2. rxn24391 | 3-hydroxystearoyl-dehydratase | (3R)-3-hydroxy-stearoyl-CoA <=> H2O + (2E)-Octadecenoyl-CoA | EC 4.2.1.-, 4.2.1.119; dG'0 0.6 +/- 0.4 kcal/mol (eQuilibrator)
3. rxn09476 | acyl-CoA oxidase | O2 + Palmitoyl-CoA => H2O2 + (2E)-Hexadecenoyl-CoA | EC 1.3.3.6
4. rxn09477 | acyl-CoA oxidase | O2 + Myristoyl-CoA => H2O2 + (2E)-Tetradecenoyl-CoA | EC 1.3.3.6
5. rxn09478 | acyl-CoA oxidase | O2 + Lauroyl-CoA => H2O2 + (2E)-Dodecenoyl-CoA | EC 1.3.3.6
6. rxn09479 | acyl-CoA oxidase | O2 + Decanoyl-CoA => H2O2 + (2E)-Decenoyl-CoA | EC 1.3.3.6
7. rxn37285 | AtECH2 | (R)-3-hydroxydecanoyl-CoA <=> H2O + (2E)-Decenoyl-CoA | EC 4.2.1.119; dG'0 0.6 +/- 0.4 kcal/mol (eQuilibrator)
8. rxn16867 | LCHAD | NAD + L-3-HYDROXYACYL-COA <=> NADH + H+ + 3-KETOACYL-COA | EC 1.1.1.211, 1.1.1.35
9. rxn19050 | RXN-12669.c | O2 + Octanoyl-CoA => H2O2 + (2E)-Octenoyl-CoA | EC 1.3.3.6
10. rxn19057 | 2,3,4-saturated fatty acyl-CoA synthetase | ATP + CoA + CPD66-39 <=> PPi + AMP + Saturated-Fatty-Acyl-CoA | EC 6.2.1.3
11. rxn19961 | 3-ketothiolase | Acetyl-CoA + Saturated-Fatty-Acyl-CoA <=> CoA + 3-KETOACYL-COA | EC 2.3.1.16
12. rxn19657 | long-chain enoyl coenzyme A hydratase | L-3-HYDROXYACYL-COA <=> H2O + TRANS-D2-ENOYL-COA | EC 4.2.1.150, 4.2.1.17, 4.2.1.74
13. rxn22098 | 3-hydroxy-behenoyl-CoA dehydratase | (3R)-3-hydroxy-behenoyl-CoA <=> H2O + (2E)-docosenoyl-CoA | EC 4.2.1.-, 4.2.1.119; dG'0 0.6 +/- 0.4 kcal/mol (eQuilibrator)
14. rxn22099 | 3-hydroxy-lignoceroyl-CoA dehydratase | (3R)-3-hydroxy-lignoceroyl-CoA <=> H2O + (2E)-lignocerenoyl-CoA | EC 4.2.1.-, 4.2.1.119; dG'0 0.6 +/- 0.4 kcal/mol (eQuilibrator)
15. rxn22100 | 3-hydroxy-cerotoyl-CoA dehydratase | (3R)-3-hydroxy-cerotoyl-CoA <=> H2O + (2E)-cerotenoyl-CoA | EC 4.2.1.-, 4.2.1.119; dG'0 0.6 +/- 0.4 kcal/mol (eQuilibrator)
16. rxn23565 | 3-hydroxy-arachidoyl-CoA dehydratase | (3R)-3-hydroxy-arachidoyl-CoA <=> H2O + (2E)-arachidoenoyl-CoA | EC 4.2.1.-, 4.2.1.119; dG'0 0.6 +/- 0.4 kcal/mol (eQuilibrator)
17. rxn24390 | AtECH2 | D-3-HYDROXYACYL-COA <=> H2O + TRANS-D2-ENOYL-COA | EC 4.2.1.119, 4.2.1.17
18. rxn31221 | acyl-CoA oxidase | O2 + Butyryl-CoA => H2O2 + Crotonyl-CoA | EC 1.3.3.6
19. rxn03874 | R05595 | H2O + Crotonyl-CoA <=> 3-Hydroxybutanoyl-CoA | EC 4.2.1.119, 4.2.1.17, 4.2.1.55; dG'0 -0.9 +/- 0.2 kcal/mol (openTECR)
20. rxn31260 | acyl-CoA oxidase | O2 + Hexanoyl-CoA => H2O2 + (2E)-Hexenoyl-CoA | EC 1.3.3.6
21. rxn35686 | acyl-CoA oxidase | O2 + Behenoyl-CoA => H2O2 + (2E)-docosenoyl-CoA | EC 1.3.3.6
22. rxn35687 | acyl-CoA oxidase | O2 + Lignoceroyl-CoA => H2O2 + (2E)-lignocerenoyl-CoA | EC 1.3.3.6
23. rxn35688 | acyl-CoA oxidase | O2 + Icosanoyl-CoA => H2O2 + (2E)-arachidoenoyl-CoA | EC 1.3.3.6
24. rxn35689 | acyl-CoA oxidase | O2 + cerotoyl-CoA => H2O2 + (2E)-cerotenoyl-CoA | EC 1.3.3.6
25. rxn44929 | unnamed reaction | NAD + D-3-HYDROXYACYL-COA <=> NADH + H+ + 3-KETOACYL-COA
26. rxn21320 | RXN-11026.c | O2 + Saturated-Fatty-Acyl-CoA <=> H2O2 + TRANS-D2-ENOYL-COA | EC 1.3.3.6

Name of this MetaCyc pathway: fatty acid β-oxidation VI (peroxisome)
Classes: Fatty Acid Degradation; Fatty Acid and Lipid Degradation; Degradation/Utilization/Assimilation
Contains: fatty acid β-oxidation (peroxisome, yeast); fatty acid β-oxidation II (peroxisome)